ANKRD28-PPP6C-PPP6R3 complex
Homo sapiens, CORUM

Cell line: HeLa cells, HEK293 cells
Purification: coimmunoprecipitation; cosedimentation through density gradient
Reference: PMID 18186651

Subunits (3):
- PPP6R3 (protein phosphatase 6 regulatory subunit 3): Serine/threonine-protein phosphatase 6 regulatory subunit 3
- PPP6C (protein phosphatase 6 catalytic subunit): Serine/threonine-protein phosphatase 6 catalytic subunit
- ANKRD28 (ankyrin repeat domain 28): Serine/threonine-protein phosphatase 6 regulatory ankyrin repeat subunit A
